Ortholog: NADH-quinone oxidoreductase subunit D
KEGG ortholog K00333
Symbol: nuoD
EC: 7.1.1.2

## Reactions catalysed
* Ubiquinone + NADH + H+ + 4 H+ <=> Ubiquinol + NAD+ + 4 H+ (R11945)
* Ubiquinol + Acceptor <=> Ubiquinone + Reduced acceptor (R02166)

## Pathways
* Oxidative phosphorylation (map00190)
* Metabolic pathways (map01100)

## Modules
* NADH:quinone oxidoreductase, prokaryotes (M00144)

## Functional classification
* Enzymes > 7. Translocases > 7.1  Catalysing the translocation of protons > 7.1.1  Linked to oxidoreductase reactions > 7.1.1.2  NADH:ubiquinone reductase (H+-translocating)

## Genes in model organisms
* Mycobacterium tuberculosis H37Rv: nuoD

## Cross-references
* COG: COG0649
* GO: 0008137
* TC: 3.D.1

## References
* Bongaerts J et al. Transcriptional regulation of the proton translocating NADH dehydrogenase genes (nuoA-N) of Escherichia coli by electron acceptors, electron donors and gene regulators. Mol Microbiol 16:521-34 (1995) PMID:7565112
* Hinchliffe P et al. Identification of a novel subunit of respiratory complex I from Thermus thermophilus. Biochemistry 45:4413-20 (2006) doi:10.1021/bi0600998
